Il10rb (MGI:MGI:109380)
GO-CAM causal activity model. Organism: Mus musculus.

Annotated activities:
- Il10rb has interleukin-10 receptor activity [mutant phenotype: PMID 9463407]
- Il10rb has protein binding; input Ucn2 [physical interaction: PMID 11416224]